ANPEP (alanyl (membrane) aminopeptidase)
Signalling relations curated in SPIKE. Organism: Homo sapiens.

- Interacts with: ITGA6 [PMID 2649503]; ALOX12 (Y2H) [PMID 10727209]; ATXN1 (Y2H) [PMID 16713569]